Endothelial dysfunction
COVID-19 Disease Map. Organism: Homo sapiens.

Steps:
1. IL1RL1 [ILC2] + IL33 [extracellular region] => IL1RL1:IL33 [ILC2] (PMID 33318627, 34917631, 38947521)
2. IL1RL1:IL33 [ILC2] triggers ILC2 activation [ILC2] (PMID 33318627, 33343897)
3. (synthesis) => NKG2D [ILC2] (requires IL1RL1:IL33 [ILC2]; PMID 33318627)
4. (synthesis) => GATA3 [ILC2] (stimulated by ILC2 activation [ILC2]; PMID 33343897)
5. IL5 [ILC2] => IL5 [extracellular region] (transport; requires GATA3 [ILC2]; PMID 33318627)
6. IL13 [ILC2] => IL13 [extracellular region] (uncertain step; requires GATA3 [ILC2]; PMID 36851616)
7. IL5 [extracellular region] stimulates eosinophilia [extracellular region] (PMID 33318627)
8. IL4R:IL13RA1 [macrophage] => IL4R:IL13RA1 {active} [macrophage] (stimulated by IL4 [extracellular region], IL13 [extracellular region]; PMID 34185704)
9. M0 sentinel macrophage [macrophage] => M2 sentinel macrophage [macrophage] (stimulated by IL4R:IL13RA1 {active} [macrophage]; PMID 33122784, 34185704)
10. M2 sentinel macrophage [macrophage] stimulates pulmonary fibrosis [extracellular region] (PMID 33122784)
11. EDNRA [ILC3] + EDN1 [extracellular region] => EDN1 {N:2}:EDNRA [ILC3] (stimulated by NCR1 [ILC3])
12. EDN1 {N:2}:EDNRA [ILC3] triggers AKT signalling pathway [ILC3]
13. (synthesis) => HIF1A [ILC3] (stimulated by AKT signalling pathway [ILC3])
14. IL22 [ILC3] => IL22 [extracellular region] (transport; requires HIF1A [ILC3])
15. IL22 [extracellular region] inhibits inflammatory response [extracellular region] (PMID 40931105)
16. EDN1 gene [nucleus] => EDN1 mRNA [endothelial cell] (catalysed by DCAF7 [endothelial cell]; inhibited by SARS-CoV-2 [nucleus]; PMID 27880803, 38003873, 34922160)
17. EDN1 mRNA [endothelial cell] => EDN1 [endothelial cell] (PMID 15568807, 20837776)
18. EDN1 [endothelial cell] + EDNRA [endothelial cell] => EDN1 {N:2}:EDNRA [endothelial cell] (PMID 40931105)
19. EDN1 [endothelial cell] => EDN1 [extracellular region] (transport)
20. EDN1 {N:2}:EDNRA [endothelial cell] triggers PKC signalling [endothelial cell]
21. MIR33A [endothelial cell] => MIR33A [macrophage] (transport; stimulated by EDN1 {N:2}:EDNRA [endothelial cell])
22. (synthesis) => endothelial adhesion molecules (ICAM1:VCAM1:SELE) [endothelial cell] (stimulated by PKC signalling [endothelial cell], TEK:ANGPT2 [endothelial cell]; PMID 36895630)
23. M0 sentinel macrophage [macrophage] => M1 sentinel macrophage [macrophage] (requires endothelial adhesion molecules (ICAM1:VCAM1:SELE) [endothelial cell]; inhibited by NR4A1 {active} [macrophage]; stimulated by GM-CSFR (CSF2RA:CSF2RB) {active} [macrophage]; PMID 37917179, 33692097)
24. M1 sentinel macrophage [macrophage] triggers inflammatory response [extracellular region]
25. NR4A1 [macrophage] => NR4A1 {active} [macrophage] (inhibited by MIR33A [macrophage])
26. GM-CSFR (CSF2RA:CSF2RB) [macrophage] => GM-CSFR (CSF2RA:CSF2RB) {active} [macrophage] (stimulated by CSF2 [extracellular region]; PMID 37917179)
27. TEK [endothelial cell] + ANGPT2 [extracellular region] => TEK:ANGPT2 [endothelial cell] (PMID 36895630)
28. TEK:ANGPT2 [endothelial cell] stimulates vascular permeability [extracellular region] (PMID 36895630)
29. TEK:ANGPT2 [endothelial cell] stimulates inflammatory response [extracellular region] (PMID 36895630)
30. (synthesis) => ANGPT2 [extracellular region] (requires SARS-CoV-2 infection [extracellular region]; PMID 34878969, 36895630)

Genes: EDN1, EDNRA, CSF2RA, CSF2RB, IL4R, IL13RA1, ICAM1, VCAM1, SELE, IL33R, IL33, TEK, ANGPT2, DCAF7, NCR1, HIF1A, IL22, MIR33A, NR4A1, CSF2, IL4, IL13, GATA3, IL5, KLRK1

Outcomes and processes: inflammatory response, PKC signalling, AKT signalling pathway, pulmonary fibrosis, ILC2 activation, eosinophilia, vascular permeability, SARS-CoV-2 infection